Curated chemical-gene interactions, Comparative Toxicogenomics Database
Organism: Rattus norvegicus

The compound results in decreased expression of protein:
- Alb (PMID 17429802)

The compound results in increased activity of protein:
- Gpt (PMID 17429802)

Interactions in context:
- alpha-Tocopherol inhibits the reaction [the compound results in decreased expression of ALB protein] (PMID 17429802)
- piperine inhibits the reaction [the compound results in decreased expression of ALB protein] (PMID 17429802)
- Propolis inhibits the reaction [the compound results in decreased expression of ALB protein] (PMID 17429802)
- sodium-4,5-dihydroxy-1,3-benzene disulfonate promotes the reaction [alpha-Tocopherol inhibits the reaction [the compound results in decreased expression of ALB protein]] (PMID 17429802)
- sodium-4,5-dihydroxy-1,3-benzene disulfonate promotes the reaction [piperine inhibits the reaction [the compound results in decreased expression of ALB protein]] (PMID 17429802)
- sodium-4,5-dihydroxy-1,3-benzene disulfonate promotes the reaction [Propolis inhibits the reaction [the compound results in decreased expression of ALB protein]] (PMID 17429802)
- alpha-Tocopherol inhibits the reaction [the compound results in increased activity of GPT protein] (PMID 17429802)
- piperine inhibits the reaction [the compound results in increased activity of GPT protein] (PMID 17429802)
- Propolis inhibits the reaction [the compound results in increased activity of GPT protein] (PMID 17429802)
- sodium-4,5-dihydroxy-1,3-benzene disulfonate inhibits the reaction [the compound results in increased activity of GPT protein] (PMID 17429802)
- sodium-4,5-dihydroxy-1,3-benzene disulfonate promotes the reaction [piperine inhibits the reaction [the compound results in increased activity of GPT protein]] (PMID 17429802)
- sodium-4,5-dihydroxy-1,3-benzene disulfonate promotes the reaction [Propolis inhibits the reaction [the compound results in increased activity of GPT protein]] (PMID 17429802)

Effects on cell and tissue processes:
- the compound results in increased cholesterol biosynthetic process, in Liver (PMID 17429802)
- the compound results in increased cholesterol biosynthetic process, in Kidney (PMID 17429802)
- Propolis inhibits the reaction [the compound results in increased cholesterol biosynthetic process], in Liver (PMID 17429802)
- Propolis inhibits the reaction [the compound results in increased cholesterol biosynthetic process], in Kidney (PMID 17429802)
- [sodium-4,5-dihydroxy-1,3-benzene disulfonate co-treated with alpha-Tocopherol] inhibits the reaction [the compound results in increased cholesterol biosynthetic process], in Liver (PMID 17429802)
- [sodium-4,5-dihydroxy-1,3-benzene disulfonate co-treated with alpha-Tocopherol] inhibits the reaction [the compound results in increased cholesterol biosynthetic process], in Kidney (PMID 17429802)
- [sodium-4,5-dihydroxy-1,3-benzene disulfonate co-treated with piperine] inhibits the reaction [the compound results in increased cholesterol biosynthetic process], in Liver (PMID 17429802)
- [sodium-4,5-dihydroxy-1,3-benzene disulfonate co-treated with piperine] inhibits the reaction [the compound results in increased cholesterol biosynthetic process], in Kidney (PMID 17429802)
- sodium-4,5-dihydroxy-1,3-benzene disulfonate inhibits the reaction [the compound results in increased cholesterol biosynthetic process], in Liver (PMID 17429802)
- sodium-4,5-dihydroxy-1,3-benzene disulfonate inhibits the reaction [the compound results in increased cholesterol biosynthetic process], in Kidney (PMID 17429802)
- sodium-4,5-dihydroxy-1,3-benzene disulfonate promotes the reaction [Propolis inhibits the reaction [the compound results in increased cholesterol biosynthetic process]], in Liver (PMID 17429802)
- sodium-4,5-dihydroxy-1,3-benzene disulfonate promotes the reaction [Propolis inhibits the reaction [the compound results in increased cholesterol biosynthetic process]], in Kidney (PMID 17429802)
- the compound results in decreased glutathione biosynthetic process, in Liver (PMID 17429802)
- the compound results in decreased glutathione biosynthetic process, in Kidney (PMID 17429802)
- [sodium-4,5-dihydroxy-1,3-benzene disulfonate co-treated with piperine] inhibits the reaction [the compound results in decreased glutathione biosynthetic process], in Liver (PMID 17429802)
- [sodium-4,5-dihydroxy-1,3-benzene disulfonate co-treated with Propolis] inhibits the reaction [the compound results in decreased glutathione biosynthetic process], in Liver (PMID 17429802)
- [sodium-4,5-dihydroxy-1,3-benzene disulfonate co-treated with Propolis] inhibits the reaction [the compound results in decreased glutathione biosynthetic process], in Kidney (PMID 17429802)
- alpha-Tocopherol inhibits the reaction [the compound results in decreased glycogen biosynthetic process], in Kidney (PMID 17429802)
- the compound results in decreased glycogen biosynthetic process, in Liver (PMID 17429802)
- the compound results in decreased glycogen biosynthetic process, in Kidney (PMID 17429802)
- piperine inhibits the reaction [the compound results in decreased glycogen biosynthetic process], in Kidney (PMID 17429802)
- piperine inhibits the reaction [the compound results in decreased glycogen biosynthetic process], in Liver (PMID 17429802)
- Propolis inhibits the reaction [the compound results in decreased glycogen biosynthetic process], in Kidney (PMID 17429802)
- [sodium-4,5-dihydroxy-1,3-benzene disulfonate co-treated with alpha-Tocopherol] inhibits the reaction [the compound results in decreased glycogen biosynthetic process], in Kidney (PMID 17429802)
- [sodium-4,5-dihydroxy-1,3-benzene disulfonate co-treated with alpha-Tocopherol] inhibits the reaction [the compound results in decreased glycogen biosynthetic process], in Liver (PMID 17429802)
- [sodium-4,5-dihydroxy-1,3-benzene disulfonate co-treated with piperine] inhibits the reaction [the compound results in decreased glycogen biosynthetic process], in Kidney (PMID 17429802)
- [sodium-4,5-dihydroxy-1,3-benzene disulfonate co-treated with piperine] inhibits the reaction [the compound results in decreased glycogen biosynthetic process], in Liver (PMID 17429802)
- [sodium-4,5-dihydroxy-1,3-benzene disulfonate co-treated with Propolis] inhibits the reaction [the compound results in decreased glycogen biosynthetic process], in Kidney (PMID 17429802)
- [sodium-4,5-dihydroxy-1,3-benzene disulfonate co-treated with Propolis] inhibits the reaction [the compound results in decreased glycogen biosynthetic process], in Liver (PMID 17429802)
- sodium-4,5-dihydroxy-1,3-benzene disulfonate inhibits the reaction [the compound results in decreased glycogen biosynthetic process], in Kidney (PMID 17429802)
- the compound results in decreased hemoglobin biosynthetic process, in Blood (PMID 17429802)
- alpha-Tocopherol inhibits the reaction [the compound results in increased L-aspartate:2-oxoglutarate aminotransferase activity], in Blood (PMID 17429802)
- the compound results in increased L-aspartate:2-oxoglutarate aminotransferase activity, in Blood (PMID 17429802)
- piperine inhibits the reaction [the compound results in increased L-aspartate:2-oxoglutarate aminotransferase activity], in Blood (PMID 17429802)
- Propolis inhibits the reaction [the compound results in increased L-aspartate:2-oxoglutarate aminotransferase activity], in Blood (PMID 17429802)
- sodium-4,5-dihydroxy-1,3-benzene disulfonate inhibits the reaction [the compound results in increased L-aspartate:2-oxoglutarate aminotransferase activity], in Blood (PMID 17429802)
- sodium-4,5-dihydroxy-1,3-benzene disulfonate promotes the reaction [alpha-Tocopherol inhibits the reaction [the compound results in increased L-aspartate:2-oxoglutarate aminotransferase activity]], in Blood (PMID 17429802)
- sodium-4,5-dihydroxy-1,3-benzene disulfonate promotes the reaction [piperine inhibits the reaction [the compound results in increased L-aspartate:2-oxoglutarate aminotransferase activity]], in Blood (PMID 17429802)
- sodium-4,5-dihydroxy-1,3-benzene disulfonate promotes the reaction [Propolis inhibits the reaction [the compound results in increased L-aspartate:2-oxoglutarate aminotransferase activity]], in Blood (PMID 17429802)
- alpha-Tocopherol inhibits the reaction [the compound results in increased lipid catabolic process], in Liver (PMID 17429802)
- alpha-Tocopherol inhibits the reaction [the compound results in increased lipid catabolic process], in Kidney (PMID 17429802)
- the compound results in increased lipid catabolic process, in Liver (PMID 17429802)
- the compound results in increased lipid catabolic process, in Kidney (PMID 17429802)
- piperine inhibits the reaction [the compound results in increased lipid catabolic process], in Liver (PMID 17429802)
- piperine inhibits the reaction [the compound results in increased lipid catabolic process], in Kidney (PMID 17429802)
- Propolis inhibits the reaction [the compound results in increased lipid catabolic process], in Liver (PMID 17429802)
- Propolis inhibits the reaction [the compound results in increased lipid catabolic process], in Kidney (PMID 17429802)
- sodium-4,5-dihydroxy-1,3-benzene disulfonate inhibits the reaction [the compound results in increased lipid catabolic process], in Liver (PMID 17429802)
- sodium-4,5-dihydroxy-1,3-benzene disulfonate inhibits the reaction [the compound results in increased lipid catabolic process], in Kidney (PMID 17429802)
- sodium-4,5-dihydroxy-1,3-benzene disulfonate promotes the reaction [alpha-Tocopherol inhibits the reaction [the compound results in increased lipid catabolic process]], in Liver (PMID 17429802)
- sodium-4,5-dihydroxy-1,3-benzene disulfonate promotes the reaction [alpha-Tocopherol inhibits the reaction [the compound results in increased lipid catabolic process]], in Kidney (PMID 17429802)
- sodium-4,5-dihydroxy-1,3-benzene disulfonate promotes the reaction [piperine inhibits the reaction [the compound results in increased lipid catabolic process]], in Liver (PMID 17429802)
- sodium-4,5-dihydroxy-1,3-benzene disulfonate promotes the reaction [piperine inhibits the reaction [the compound results in increased lipid catabolic process]], in Kidney (PMID 17429802)
- sodium-4,5-dihydroxy-1,3-benzene disulfonate promotes the reaction [Propolis inhibits the reaction [the compound results in increased lipid catabolic process]], in Liver (PMID 17429802)
- sodium-4,5-dihydroxy-1,3-benzene disulfonate promotes the reaction [Propolis inhibits the reaction [the compound results in increased lipid catabolic process]], in Kidney (PMID 17429802)
- alpha-Tocopherol inhibits the reaction [the compound results in increased triglyceride biosynthetic process], in Kidney (PMID 17429802)
- the compound results in increased triglyceride biosynthetic process, in Liver (PMID 17429802)
- the compound results in increased triglyceride biosynthetic process, in Kidney (PMID 17429802)
- piperine inhibits the reaction [the compound results in increased triglyceride biosynthetic process], in Liver (PMID 17429802)
- piperine inhibits the reaction [the compound results in increased triglyceride biosynthetic process], in Kidney (PMID 17429802)
- Propolis inhibits the reaction [the compound results in increased triglyceride biosynthetic process], in Liver (PMID 17429802)
- Propolis inhibits the reaction [the compound results in increased triglyceride biosynthetic process], in Kidney (PMID 17429802)
- [sodium-4,5-dihydroxy-1,3-benzene disulfonate co-treated with alpha-Tocopherol] inhibits the reaction [the compound results in increased triglyceride biosynthetic process], in Liver (PMID 17429802)
- sodium-4,5-dihydroxy-1,3-benzene disulfonate inhibits the reaction [the compound results in increased triglyceride biosynthetic process], in Liver (PMID 17429802)
- sodium-4,5-dihydroxy-1,3-benzene disulfonate promotes the reaction [alpha-Tocopherol inhibits the reaction [the compound results in increased triglyceride biosynthetic process]], in Kidney (PMID 17429802)
- sodium-4,5-dihydroxy-1,3-benzene disulfonate promotes the reaction [piperine inhibits the reaction [the compound results in increased triglyceride biosynthetic process]], in Liver (PMID 17429802)
- sodium-4,5-dihydroxy-1,3-benzene disulfonate promotes the reaction [piperine inhibits the reaction [the compound results in increased triglyceride biosynthetic process]], in Kidney (PMID 17429802)
- sodium-4,5-dihydroxy-1,3-benzene disulfonate promotes the reaction [Propolis inhibits the reaction [the compound results in increased triglyceride biosynthetic process]], in Liver (PMID 17429802)
- sodium-4,5-dihydroxy-1,3-benzene disulfonate promotes the reaction [Propolis inhibits the reaction [the compound results in increased triglyceride biosynthetic process]], in Kidney (PMID 17429802)

Compound: beryllium nitrate (MeSH C051438)
